MAP2K6 (mitogen-activated protein kinase kinase 6)
Homo sapiens, CollecTRI2

Regulator class: candidate transcription cofactor
Content: signed links from curated resources and from text mining of abstracts (ExTRI2); counts in brackets are statements of an increase or a decrease

Activated targets (70):
- AGER (advanced glycosylation end-product specific receptor): ExTRI2; PMID 19846005
- AKT1 (AKT serine/threonine kinase 1): ExTRI2; PMID 11042204
- ATF2 (activating transcription factor 2): ExTRI2; PMID 15037631
- ATF3 (activating transcription factor 3): ExTRI2; PMID 17014422
- BCL2 (BCL2 apoptosis regulator): ExTRI2; PMID 28604448
- BECN1 (beclin 1): ExTRI2; PMID 28604448
- BGN (biglycan): ExTRI2 (2 up, 0 down); PMID 12538652
- BMP2 (bone morphogenetic protein 2): ExTRI2; PMID 22870983
- BTRC (beta-transducin repeat containing E3 ubiquitin protein ligase): ExTRI2; PMID 11375388
- CCL2 (C-C motif chemokine ligand 2): ExTRI2 (3 up, 0 down); PMID 9920834
- CCND1 (cyclin D1): ExTRI2; PMID 14656993, 27181679
- CDC42 (cell division cycle 42): ExTRI2; PMID 20869211
- CDKN1A (cyclin dependent kinase inhibitor 1A): ExTRI2 (2 up, 0 down); PMID 12208764, 11495913
- CRYAB (crystallin alpha B): ExTRI2 (3 up, 0 down); PMID 10816593
- CXCL10 (C-X-C motif chemokine ligand 10): ExTRI2; PMID 15322215
- CXCL8 (C-X-C motif chemokine ligand 8): ExTRI2 (6 up, 0 down); PMID 10772660, 15778394, 18277946, 31634687, 10807767, 10490613
- DYRK1B (dual specificity tyrosine phosphorylation regulated kinase 1B): ExTRI2; PMID 17583556
- ERCC1 (ERCC excision repair 1, endonuclease non-catalytic subunit): ExTRI2 (2 up, 1 down); PMID 23228696, 22053010, 23912706
- F2R (coagulation factor II thrombin receptor): ExTRI2; PMID 12639924
- FGF2 (fibroblast growth factor 2): ExTRI2; PMID 22870983
- FGFBP1 (fibroblast growth factor binding protein 1): ExTRI2; PMID 10753873
- FOS (Fos proto-oncogene, AP-1 transcription factor subunit): ExTRI2 (2 up, 0 down); PMID 26079882, 17052691
- GDF15 (growth differentiation factor 15): ExTRI2; PMID 18413810
- HMGB1 (high mobility group box 1): ExTRI2; PMID 21926646
- HSPA5 (heat shock protein family A (Hsp70) member 5): ExTRI2; PMID 12076252
- HSPB1 (heat shock protein family B (small) member 1): ExTRI2; PMID 15790570
- IL2 (interleukin 2): ExTRI2 (3 up, 0 down); PMID 9575191
- IL6 (interleukin 6): ExTRI2; PMID 15778394
- IRS1 (insulin receptor substrate 1): ExTRI2; PMID 12554784
- IRS2 (insulin receptor substrate 2): ExTRI2; PMID 12554784
- JUN (Jun proto-oncogene, AP-1 transcription factor subunit): ExTRI2 (2 up, 0 down); PMID 12016267, 15037631
- MAP1LC3A (microtubule associated protein 1 light chain 3 alpha): ExTRI2 (2 up, 0 down); PMID 28604448
- MAPK11 (mitogen-activated protein kinase 11): ExTRI2 (4 up, 0 down); PMID 9029150, 20004242, 9430721
- MAPK12 (mitogen-activated protein kinase 12): ExTRI2 (6 up, 0 down); PMID 9029150, 20004242, 11836244
- MAPK13 (mitogen-activated protein kinase 13): ExTRI2 (5 up, 0 down); PMID 9295308, 9449997, 15340077, 9218798, 9374491
- MAPK14 (mitogen-activated protein kinase 14): ExTRI2 (30 up, 1 down); PMID 15642743, 8861944, 16342939, 15778394, 8622669, 11279172, 10097111, 14585374 and 26 more
- MAPKAPK2 (MAPK activated protein kinase 2): ExTRI2 (5 up, 0 down); PMID 17255097, 11250897, 10816593, 17312125, 10518804
- MCL1 (MCL1 apoptosis regulator, BCL2 family member): ExTRI2; PMID 20168333
- MEF2A (myocyte enhancer factor 2A): ExTRI2; PMID 10716945
- MLIP (muscular LMNA interacting protein): ExTRI2; PMID 12208764
- MMP1 (matrix metallopeptidase 1): ExTRI2 (3 up, 0 down); PMID 11259586, 37005497
- MMP2 (matrix metallopeptidase 2): ExTRI2 (5 up, 0 down); PMID 17079470, 15677464, 26756739
- MMP9 (matrix metallopeptidase 9): ExTRI2; PMID 11716547
- MSH2 (mutS homolog 2): ExTRI2 (2 up, 0 down); PMID 24138903, 24530475
- MYOD1 (myogenic differentiation 1): ExTRI2; PMID 9988769
- MYOG (myogenin): ExTRI2; PMID 35801577, 15208625
- NFATC1 (nuclear factor of activated T cells 1): ExTRI2 (5 up, 0 down); PMID 26079882, 16498455, 17052691
- NOTCH1 (notch receptor 1): ExTRI2; PMID 28446540
- NOTCH3 (notch receptor 3): ExTRI2; PMID 28446540
- NPPA (natriuretic peptide A): ExTRI2 (2 up, 0 down); PMID 15466416, 9685422
- OCIAD1 (OCIA domain containing 1): ExTRI2; PMID 20515946
- PAK4 (p21 (RAC1) activated kinase 4): ExTRI2; PMID 15550393
- PAK5 (p21 (RAC1) activated kinase 5): ExTRI2; PMID 15550393
- PAK6 (p21 (RAC1) activated kinase 6): ExTRI2 (4 up, 0 down); PMID 15550393
- PCK2 (phosphoenolpyruvate carboxykinase 2, mitochondrial): ExTRI2 (2 up, 0 down); PMID 16319064
- PTGS2 (prostaglandin-endoperoxide synthase 2): ExTRI2 (2 up, 0 down); PMID 19531467, 11085935
- PTPN11 (protein tyrosine phosphatase non-receptor type 11): ExTRI2; PMID 10514514
- RAD51 (RAD51 recombinase): ExTRI2; PMID 18430445
- RBKS (ribokinase): ExTRI2 (2 up, 0 down); PMID 8861944
- RELB (RELB proto-oncogene, NF-kB subunit): ExTRI2; PMID 16960152
- SERPINB2 (serpin family B member 2): ExTRI2; PMID 20494554
- SERPINE1 (serpin family E member 1): ExTRI2; PMID 12669121
- SLC8A1 (solute carrier family 8 member A1): ExTRI2; PMID 15850567
- SOCS3 (suppressor of cytokine signaling 3): ExTRI2 (5 up, 0 down); PMID 11727828, 17312125
- SOX9 (SRY-box transcription factor 9): ExTRI2; PMID 30102978, 26059046
- STAT1 (signal transducer and activator of transcription 1): ExTRI2 (2 up, 0 down); PMID 10514514
- TGFA (transforming growth factor alpha): ExTRI2; PMID 10601018
- THBS1 (thrombospondin 1): ExTRI2; PMID 16715132
- UCP1 (uncoupling protein 1): ExTRI2; PMID 34064531
- VEGFA (vascular endothelial growth factor A): ExTRI2; PMID 15548600

Repressed targets (18):
- USP22 (ubiquitin specific peptidase 22): ExTRI2; PMID 26171149
- RETN (resistin): ExTRI2; PMID 12437985
- ADIPOQ (adiponectin, C1Q and collagen domain containing): ExTRI2; PMID 34948353
- LEP (leptin): ExTRI2; PMID 34948353
- SIRT1 (sirtuin 1): ExTRI2 (0 up, 2 down); PMID 26480656, 26335302
- CDH1 (cadherin 1): ExTRI2; PMID 24619413
- PLAU (plasminogen activator, urokinase): ExTRI2 (1 up, 1 down); PMID 37005497, 12377770
- XRCC1 (X-ray repair cross complementing 1): ExTRI2; PMID 27026405
- KLK3 (kallikrein related peptidase 3): ExTRI2; PMID 16282370
- FAS (Fas cell surface death receptor): ExTRI2; PMID 10871852
- MYC (MYC proto-oncogene, bHLH transcription factor): ExTRI2; PMID 35801577
- SP7 (Sp7 transcription factor): ExTRI2; PMID 23682129
- IL13RA2 (interleukin 13 receptor subunit alpha 2): ExTRI2; PMID 11709700
- APLN (apelin): ExTRI2; PMID 25052841
- CD9 (CD9 molecule): ExTRI2; PMID 25200404
- MAPK1 (mitogen-activated protein kinase 1): ExTRI2 (2 up, 2 down); PMID 37856284, 9931118, 9442025, 15790570
- VCAM1 (vascular cell adhesion molecule 1): ExTRI2; PMID 16339837
- RAC1 (Rac family small GTPase 1): ExTRI2 (1 up, 1 down); PMID 20869211, 17854274

Targets with no sign in the literature, given a positive sign by the database's default rules (6):
- DLG1 (discs large MAGUK scaffold protein 1): ExTRI2; PMID 20004242
- EGR1 (early growth response 1): ExTRI2; PMID 23109673
- GATAD2B (GATA zinc finger domain containing 2B): ExTRI2; PMID 34815549
- IGF2 (insulin like growth factor 2): ExTRI2; PMID 17105766
- IVL (involucrin): ExTRI2; PMID 11454875
- TNF (tumor necrosis factor): ExTRI2; PMID 9933633
